Compound: Nalbuphine
KEGG compound C07251

Properties
Formula: C21H27NO4
Exact mass: 357.1940
Mol weight: 357.44

Comment
Same as: D08246

Cross-references
CAS: 20594-83-6
PubChem: 9460
ChEBI: 7454
NIKKAJI: J14.212C
